Radial club hand
Organism: Homo sapiens
Source: DisGeNet, disease

Members (58):
1. BRCA2, BRIP1, CREBBP, DACT1, ERCC4, ESCO2, FANCA, FANCB, FANCC, FANCD2, FANCE, FANCF, FANCG, FANCI, FANCL, FANCM, FGF10, FGFR2, FGFR3, FIG4, HDAC8, HOXA13, KCNH1, LMBR1, NIPBL, PALB2, PITX1, PTEN, PUF60, RAD21, RAD51C, RBM8A, RECQL4, RPL11, RPL15, RPL26, RPL35A, RPL5, RPS10, RPS17, RPS19, RPS24, RPS26, RPS29, RPS7, SALL1, SALL4, SAMD9, SF3B4, SHOX
2. SLX4, SMC1A, SMC3, TBX3, TBX5, UBE2T, WNT7A, ZIC3